Prnd
Organism: Mus musculus
Protein name: Prion-like protein doppel

Receptors in cell-cell communication lists:
Rpsa (Small ribosomal subunit protein uS2): listed by Baccin 2020, Cain 2020, CellTalkDB, ConnectomeDB2025, LIANA mouse consensus, NicheNet v1; membrane ligand; curators' verdict: not expressed; PMID 15246873